MTORC1 signaling to the translational machinery
Regulation of global and specific mRNA translation by the mTOR signaling pathway. Neethi Nandagopal, et al. Translation (Austin). 2015 Jan-Jun;3(1):e983402. PMC4682803, F1

Schematic representation of mTORC1 signaling to the translational machinery. Growth factors and hormones stimulate mTORC1 activity via the Ras/MAPK and PI3K/Akt signaling pathways. mTORC1 is also activated by amino acids, and inactivated by energy depletion and hypoxia. mTORC1 promotes mRNA translation by regulating the 4E-BPs and S6Ks, which in turn modulate downstream effector proteins such as PDCD4 and eIF4B. Phosphorylation of the 4E-BPs by mTORC1 leads to their dissociation from eIF4E, thereby stimulating assembly of the eIF4F complex. The helicase activity associated with the eIF4F complex is thought to be critical for the unwinding of secondary structures within the mRNA 5’UTR, thereby facilitating scanning of the ribosome toward the initiation codon. The S6Ks and RSKs are thought to modulate eIF4A activity by phosphorylating eIF4B and the tumor suppressor PDCD4. The MNKs are recruited via eIF4G and directly phosphorylate eIF4E. mRNAs which contain a 5’ terminal oligopyrimidine (TOP) motif are dependent on mTORC1 activity for their translation. Several RNA-binding proteins were suggested to bind to the TOP motif and regulate TOP mRNA translation, including the La-related protein 1 (LARP1).

Possible Homo sapiens genes, matched automatically to the figure's text: DEPTOR, MLST8, PDCD4, EIF4B, LARP1
